Organism: Homo sapiens

Regulation collected from pathway and interaction resources:
Signalling regulators without a cited paper, each acts on [this gene product]: CDK2 [PhosphoSite]
FOXP3 (Forkhead box protein P3) regulates transcription of [this gene product] [HTRIdb; PMID 20554955]
MYC (Myc proto-oncogene protein) induces transcription of [this gene product] [DoRothEA-A, HTRI, HTRIdb, RegNetwork, TRED, DoRothEA confidence A; PMID 12747840]
Phosphorylation at Ser80 by CDK2 [PhosphoSite]
Binding partners, no direction known: TUBGCP3 [HINT, HPRD, SPIKE; PMID 27015882, 33961781, 9566969, 16189514]

Intercellular roles and location: intracellular

Target: TUBG2
Identifier: Q9NRH3
Protein name: Tubulin gamma-2 chain